ADTRP: pathway-derived functional interactions
Reactome functional interaction network. Organism: Homo sapiens.

ADTRP is acted on by [expression control] BCL11A, EP300, MEF2A, MEF2C, RAD21, SP1, SPI1, SRF, STAT3, TCF12, YY1.